Pathway: isopentenyl diphosphate biosynthesis via DXP pathway
Organism: Agrobacterium fabrum (strain C58 / ATCC 33970) (Agrobacterium tumefaciens (strain C58))

Class: Isoprenoid biosynthesis

Sub-pathway: isopentenyl diphosphate from 1-deoxy-D-xylulose 5-phosphate
Step 1 of 6: 1-deoxy-D-xylulose 5-phosphate reductoisomerase, gene dxr (Atu2612), UniProt Q8UC86, EC 1.1.1.267
  1-deoxy-D-xylulose 5-phosphate + NADPH + H(+) => 2-C-methyl-D-erythritol 4-phosphate + NADP(+) [RHEA:13717]
  Cofactors: Mg(2+), Mn(2+)
  Evidence for the pathway: by sequence model
Step 2 of 6: Bifunctional enzyme IspD/IspF, gene ispDF (Atu1443), UniProt Q8UFF4, EC 2.7.7.60, 4.6.1.12
  2-C-methyl-D-erythritol 4-phosphate + CTP + H(+) = 4-CDP-2-C-methyl-D-erythritol + diphosphate [RHEA:13429]
  4-CDP-2-C-methyl-D-erythritol 2-phosphate = 2-C-methyl-D-erythritol 2,4-cyclic diphosphate + CMP [RHEA:23864]
  Cofactors: a divalent metal cation
  Function: Bifunctional enzyme that catalyzes the formation of 4-diphosphocytidyl-2-C-methyl-D-erythritol from CTP and 2-C-methyl-D-erythritol 4-phosphate (MEP) (IspD), and catalyzes the conversion of 4-diphosphocytidyl-2-C-methyl-D-erythritol 2-phosphate (CDP-ME2P) to 2-C-methyl-D-erythritol 2,4-cyclodiphosphate (ME-CPP) with a corresponding release of cytidine 5-monophosphate (CMP) (IspF).
  Evidence for the pathway: by sequence model
Step 3 of 6: 4-diphosphocytidyl-2-C-methyl-D-erythritol kinase, gene ispE (Atu0632), UniProt Q8UHP8, EC 2.7.1.148
  4-CDP-2-C-methyl-D-erythritol + ATP = 4-CDP-2-C-methyl-D-erythritol 2-phosphate + ADP + H(+) [RHEA:18437]
  Function: Catalyzes the phosphorylation of the position 2 hydroxy group of 4-diphosphocytidyl-2C-methyl-D-erythritol.
  Evidence for the pathway: by sequence model
Step 4 of 6: Bifunctional enzyme IspD/IspF, gene ispDF (Atu1443), UniProt Q8UFF4, EC 2.7.7.60, 4.6.1.12
  2-C-methyl-D-erythritol 4-phosphate + CTP + H(+) = 4-CDP-2-C-methyl-D-erythritol + diphosphate [RHEA:13429]
  4-CDP-2-C-methyl-D-erythritol 2-phosphate = 2-C-methyl-D-erythritol 2,4-cyclic diphosphate + CMP [RHEA:23864]
  Cofactors: a divalent metal cation
  Evidence for the pathway: by sequence model
Step 5 of 6: 4-hydroxy-3-methylbut-2-en-1-yl diphosphate synthase (flavodoxin), gene ispG (Atu2723), UniProt P58665, EC 1.17.7.3
  (2E)-4-hydroxy-3-methylbut-2-enyl diphosphate + oxidized [flavodoxin] + H2O + 2 H(+) = 2-C-methyl-D-erythritol 2,4-cyclic diphosphate + reduced [flavodoxin] [RHEA:43604]
  Cofactors: [4Fe-4S] cluster
  Evidence for the pathway: by sequence model
Step 6 of 6: 4-hydroxy-3-methylbut-2-enyl diphosphate reductase, gene ispH (Atu0774), UniProt P58673, EC 1.17.7.4
  isopentenyl diphosphate + 2 oxidized [2Fe-2S]-[ferredoxin] + H2O = (2E)-4-hydroxy-3-methylbut-2-enyl diphosphate + 2 reduced [2Fe-2S]-[ferredoxin] + 2 H(+) [RHEA:24488]
  dimethylallyl diphosphate + 2 oxidized [2Fe-2S]-[ferredoxin] + H2O = (2E)-4-hydroxy-3-methylbut-2-enyl diphosphate + 2 reduced [2Fe-2S]-[ferredoxin] + 2 H(+) [RHEA:24825]
  Cofactors: [4Fe-4S] cluster
  Function: Catalyzes the conversion of 1-hydroxy-2-methyl-2-(E)-butenyl 4-diphosphate (HMBPP) into a mixture of isopentenyl diphosphate (IPP) and dimethylallyl diphosphate (DMAPP). Acts in the terminal step of the DOXP/MEP pathway for isoprenoid precursor biosynthesis.
  Evidence for the pathway: by sequence model
